guanosine 2'-monophosphate(2-) (Homo sapiens): relations recorded in HumanCyc
The pairs below are inferred automatically from reactions and complexes. Any citations are for those, not for the pair itself.

guanosine 2'-monophosphate(2-) is produced from 2',3'-cyclic GMP(1-).